ModelSEED biochemistry: EC 2.8.4

8 reactions.

rxn03127 | 2-(Methylthio)ethanesulfonate:N-(7-thioheptanoyl)-3-O-phosphothreonine S-(2-sulfoethyl)thiotransferase | Methyl CoM + HTP <=> Methane + CoM-S-S-CoB | EC 2.8.4.1; KEGG R04541; MetaCyc METHYL-COM-HTP-RXN; Rhea 12532, 12533, 12534, 12535; also called 2-(Methylthio)ethanesulfonate:N-(7-thioheptanoyl)-3-O-; coenzyme-B sulfoethylthiotransferase; methyl coenzyme M reductase; methyl-CoM reductase
rxn21471 | ArsC1 | H+ + Arsenate + Mycothiol => H2O + arseno-mycothiol | EC 2.8.4.2; MetaCyc RXN-11187; Rhea 27349, 27350, 27351, 27352; also called ArsC2; arsenate-mycothiol transferase; mycothiol:arsenate S-arsenotransferase; mycothiol:arsenate transferase
rxn40391 | tRNA (N6-dimethylallyladenosine):sulfur-donor,S-adenosyl-L-methionine C2-methylthiotransferase | 2 S-Adenosyl-L-methionine + tRNA containing 6-isopentenyladenosine + S-donor <=> S-Adenosyl-homocysteine + L-Methionine + 5'-Deoxyadenosine + 2-Methylthio-N6-dimethylallyladenine in tRNA | EC 2.8.4.3; KEGG R10645; not balanced as written (CPDFORMERROR)
rxn45948 | unnamed reaction | 2 S-Adenosyl-L-methionine + Donor-H2 + N-6-isopentyl adenosine-37 tRNA + Sulfurated-Sulfur-Acceptors <=> S-Adenosyl-homocysteine + L-Methionine + 2 H+ + 5'-Deoxyadenosine + Acceptor + ms2i6A + Unsulfurated-Sulfur-Acceptors | EC 2.8.4.3; MetaCyc RXN0-5063; not balanced as written (CPDFORMERROR)
rxn40398 | unnamed reaction | 2 S-Adenosyl-L-methionine + Peptide L-aspartate + S-donor <=> S-Adenosyl-homocysteine + L-Methionine + 5'-Deoxyadenosine + [Ribosomal protein S12]-3-methylthioaspartate | EC 2.8.4.4; KEGG R10652; not balanced as written (CPDFORMERROR)
rxn43933 | unnamed reaction | 2 S-Adenosyl-L-methionine + Donor-H2 + Protein-L-Aspartates + Sulfurated-Sulfur-Acceptors <=> S-Adenosyl-homocysteine + L-Methionine + 2 H+ + 5'-Deoxyadenosine + Acceptor + Unsulfurated-Sulfur-Acceptors + Ribosomal-protein-S12-3-methylthio-Asp89 | EC 2.8.4.4; MetaCyc RXN0-6366; not balanced as written (CPDFORMERROR)
rxn40395 | unnamed reaction | 2 S-Adenosyl-L-methionine + S-donor + N6-L-Threonylcarbamoyladenine in tRNA <=> S-Adenosyl-homocysteine + L-Methionine + 5'-Deoxyadenosine + 2-Methylthio-N6-L-threonylcarbamoyladenine in tRNA | EC 2.8.4.5; KEGG R10649; not balanced as written (CPDFORMERROR)
rxn44273 | unnamed reaction | 2 S-Adenosyl-L-methionine + Donor-H2 + Sulfurated-Sulfur-Acceptors + N6-L-threonylcarbamoyladenine37-tRNAs <=> S-Adenosyl-homocysteine + L-Methionine + 2 H+ + 5'-Deoxyadenosine + Acceptor + Unsulfurated-Sulfur-Acceptors + 2-MT-N6-L-THR-carbamoyladenine37-tRNAs | EC 2.8.4.5; MetaCyc RXN-14531; not balanced as written (CPDFORMERROR)